Phosphoglycerate kinase (gene PGK, UniProt Q83GI2, HMDBP13095)

Organism: Tropheryma whipplei str. Twist
EC: 2.7.2.3
Domains: PGK (PF00162)

Pathways
Biosynthesis of amino acids (map01230); Biosynthesis of secondary metabolites (map01110); Carbon metabolism (map01200); glycolysis; Glycolysis / Gluconeogenesis (map00010); Microbial metabolism in diverse environments (map01120)

Gene Ontology
Biological process: glycolysis
Cellular component: cytoplasm
Molecular function: ATP binding; phosphoglycerate kinase activity

References
PMID 12902375